Adenylosuccinate is an insulin secretagogue derived from glucose-induced purine metabolism
Adenylosuccinate is an insulin secretagogue derived from glucose-induced purine metabolism. Jessica R. Gooding, et al. Cell Rep. ;13(1):157-167. PMC4598307, F7

The purine metabolic pathway is shown with metabolites that increase (red) or decrease (blue) in response to glucose stimulation in the 832/13 cell-line. Abbreviations : ADA: adenosine deaminase; ADSL: adenylosuccinate lyase; ADSS: adenylosuccinate synthase; AK: adenylate kinase; AMPDA: AMP deaminase; Fum: fumarate; IMP: inosine monophosphate; IMPDH: inosine 5-monophosphate dehydrogenase ; MPA: mycophenolic acid; S-AMP: adenylosuccinate.

Text mining of the figure suggests these Homo sapiens genes: SENP1, ADSL, ADA
